The Lipid Nanoparticle (LNP) Family (TC 8.D.2)

Transporter Classification Database family. Class 8: Accessory Factors Involved in Transport; subclass 8.D: .

The Lipid Nanoparticle (LNP) Family Liposomes can be used as biocompatible carriers of drugs, peptides, proteins, plasmic DNA, antisense oligonucleotides or ribozymes for pharmaceutical and biochemical purposes. The enormous versatility in particle size and in the physical parameters of the lipids affords an attractive potential for constructing tailor-made vehicles for a wide range of applications. Different properties (size, colloidal behavior, phase transitions, and polymorphism) of diverse lipid formulations (liposomes, lipoplexes, cubic phases, emulsions, and solid lipid nanoparticles) for distinct applications (parenteral, transdermal, pulmonary, and oral administration) have been reviewed (Ulrich 2002). This author considers specific targeting of cargo, and how to trigger drug release and membrane fusion. LNPs can carry any of a number of dyes and other ligands for a variety of purposes (Becker-Ritt et al. 2017). They have even been used for modified mRNA-mediated theraputics (Granot and Peer 2017). Lipoprotein complexes are naturally occurring protein-lipid nanoparticles that transport lipids in the circulation of animals (Gursky 2015).

Solid lipid particulate systems such as solid lipid nanoparticles (S-LNPs), lipid microparticles (LMPs) and lipospheres have been used as alternative carriers for therapeutic peptides, proteins and antigens. Under optimized conditions, they can be produced to incorporate hydrophobic or hydrophilic proteins and seem to fulfil the requirements for a particulate carrier system. Proteins and antigens intended for therapeutic purposes may be incorporated or adsorbed onto S-LNPs (Almeida and Souto 2007). Formulation of S-LNPs confers improved protein stability, avoids proteolytic degradation, and allows sustained release of the incorporated molecules. Important peptides such as cyclosporine A, insulin, calcitonin and somatostatin have been incorporated into solid lipid particles. They have been used for delivery of antiretroviral drugs to the brain (Wong et al. 2010) as well as antioxidant, anti-inflammatory, anti-carcinogenic and anti-aging compounds (Neves et al. 2012). Bicontinuous lipid cubic phases may consist of a single lipid bilayer that forms a continuous periodic membrane lattice structure with pores formed by two interwoven water channels (Barriga et al. 2019). Lipid nanoparticle technologies for the study of G protein-coupled receptors in various lipid environments have been considered (Lavington and Watts 2020).